Possible Homo sapiens genes, matched automatically to the figure's text: FADD, BAD, BID, BCL2, BAX, C6, C3, C9, XIAP

Paper: PMC7381302
Pathway figure: Extrinsic apoptosis execution
